Candidate Homo sapiens genes, from OCR of the figure and alias matching: SMAD2, SMAD3, SMAD4, RUNX2

Caption: Schematic diagram showing the proposed mechanisms by which exosomal miR-486-5p derived from M2 macrophages regulates the osteogenic and adipogenic differentiation of BMMSCs. miR-486-5p enrichment in M2D-Exos enhances the inhibitory effect on SMAD2, resulting in downregulation of the TGF-β signalling pathway and thereby accelerating bone remodelling.
Paper: M2 macrophage-derived exosomal miR-486-5p influences the differentiation potential of bone marrow mesenchymal stem cells and osteoporosis. Jincheng Liu, et al. Aging (Albany NY). 2023 Sep 30;15(18):NA. PMC10564417, F7
Pathway figure: Schematic diagram showing the proposed mechanisms by which exosomal miR-486-5p derived from M2 macrophages regulates the osteogenic and adipogenic differentiation of BMMSCs
